Automatic matches of the figure's words to Homo sapiens gene names (unchecked): RHOA, ICAM1, ROCK2, ROCK1

Caption: Schematic diagram summarising the leptin-RhoA/ROCK-ICAM-1 pathway on the migration of GC cells. By binding with OB-RL, leptin activates the RhoA/ROCK pathway, which subsequently induces the expression of ICAM-1. All of these finally promoted migration of GC. Abbreviation: OB-RL=leptin receptor.
Paper: Leptin-mediated regulation of ICAM-1 is Rho/ROCK dependent and enhances gastric cancer cell migration. Z Dong, et al. Br J Cancer. 2014 Apr 1;110(7):1801-1810. PMC3974087, Figure 6
Pathway figure: Schematic diagram summarising the leptin-RhoA/ROCK-ICAM-1 pathway on the migration of GC cells
